CSF1 (colony stimulating factor 1 (macrophage))
Signalling relations curated in SPIKE. Organism: Homo sapiens.

Upstream: MIR130A inhibits (-) CSF1. activity assay [Sorrentino 2008, PMID 18823650] [Lewis 2003, PMID 14697198]
Upstream: SPI1 activates (+) CSF1 by transcription regulation [Rosmarin 2005, PMID 15676205]
Downstream: CSF1 activates (+) CSF1R by physical interaction